Etv4 (ets variant 4)
Mus musculus, PhosphoSitePlus regulatory sites

Protein type: DNA-binding
UniProt: P28322

Modified sites with a known effect (13):
- K6 acetylation: __MERRMkGGYLDQR | domain ETS_PEA3_N | function: sumoylation | process: transcription, induced | note: acetylated sites  inhibits sumoylation reciprocally | PMID 21543453
- K21 acetylation: VPYTFCSkSPGNGSL | domain ETS_PEA3_N | function: sumoylation | process: transcription, induced | note: acetylated sites  inhibits sumoylation reciprocally | PMID 21543453
- K38 acetylation: ALMVPQGkLMDPGSL | domain ETS_PEA3_N | function: sumoylation | process: transcription, induced | note: acetylated sites  inhibits sumoylation reciprocally | PMID 21543453
- K95 acetylation: HSPTTRIkKEPQSPR | domain ETS_PEA3_N | function: sumoylation | process: transcription, induced | note: acetylated sites  inhibits sumoylation reciprocally | PMID 21543453
- K95 sumoylation: HSPTTRIkKEPQSPR | domain ETS_PEA3_N | function: protein degradation; ubiquitination | process: transcription, induced; transcription, inhibited | PMID 18447755; 19307308
- K112 acetylation: PALSCSRkPPLPYHH | domain ETS_PEA3_N | function: sumoylation | process: transcription, induced | note: acetylated sites  inhibits sumoylation reciprocally | PMID 21543453
- K138 acetylation: SPRQIAIkSPAPGAP | domain ETS_PEA3_N | function: sumoylation | process: transcription, induced | note: acetylated sites  inhibits sumoylation reciprocally | PMID 21543453
- K227 sumoylation: PYPQQNFkQEYHDPL | domain ETS_PEA3_N | function: protein degradation; ubiquitination | process: transcription, induced; transcription, inhibited | PMID 18447755; 19307308
- K261 sumoylation: PGAGVVIkQERTDFA | domain ETS_PEA3_N | function: protein degradation; ubiquitination | process: transcription, induced; transcription, inhibited | PMID 18447755; 19307308
- K261 acetylation: PGAGVVIkQERTDFA | domain ETS_PEA3_N | function: sumoylation | process: transcription, induced | note: acetylated sites  inhibits sumoylation reciprocally | PMID 21543453
- K302 acetylation: VMGYGYEkSLRPFPD | domain ETS_PEA3_N | function: sumoylation | process: transcription, induced | note: acetylated sites  inhibits sumoylation reciprocally | PMID 21543453
- K317 acetylation: DVCIVPEkFEGDIKQ | domain ETS_PEA3_N | function: sumoylation | process: transcription, induced | note: acetylated sites  inhibits sumoylation reciprocally | PMID 21543453
- K442 acetylation: DNQRPALkAEFDRPV | function: sumoylation | process: transcription, induced | note: acetylated sites  inhibits sumoylation reciprocally | PMID 21543453
